# TRH-TSH-TH signaling
KEGG network variation map nt06322, Homo sapiens
Category: Pathway view; Endocrine system

Members
  TRH-TRHR-PLCB-PKC signaling pathway (N00918): TRH -> TRHR -> GNAQ/11 -> PLCB -> (Ca2+,DAG) -> PKC -> TSHB
  TSH-TG signaling pathway (N00782): TSHB -> TSHR -> GNAS -> ADCY -> cAMP -> PKA -> (TTF1,TTF2,PAX8,CREB) => TG
  TSH-DUOX2-TG signaling pathway (N00793): TSHB -> TSHR -> GNAQ -> PLCB -> (Ca2+,DAG) -> PKC -> DUOX2 -> H2O2 -> TG
  DUOX2-generated H2O2 production (N00795): DUOXA2 -> DUOX2 -> H2O2
  Transport of iodide (N00786): Iodide(blood) -- (SLC5A5,SLC26A4) -> Iodide
  Iodide organification/coupling reactions (N00803): TG+(Iodide+Tyr) -- TPO -> TG+(MIT,DIT) -- TPO -> TG+(T3,T4)
  Mutation-inactivated TPO to iodide organification/coupling reactions (N00789): TG+(Iodide+Tyr) -- TPO* // TG+(MIT,DIT) -- TPO* // TG+(T3,T4)
  Deiodination of MIT and DIT (N00791): (MIT,DIT) -- IYD -> Iodide
  Thyroid hormone signaling pathway (N00798): (SLC16A10,SLC16A2) -> T3 -> (THRB,THRA) == RXR => (MYH6,ATP2A2)

Diseases
  Congenital nongoitrous hypothyroidism (CHNG) (H00250)
  Thyroid dyshormonogenesis (H00251)

Cross-references
  PATH: hsa04918
